PIM1 activates AKT signaling in ovarian cancer
PIM1 kinase and its diverse substrate in solid tumors. Rituparna Choudhury, et al. Cell Commun Signal. 2024;22(NA). PMC11531143, F5

A PIM1 activates AKT signaling in ovarian cancer. PIM kinases are responsible for the activation of mTOR and its upstream effectors, such as AKT. The activation of both PIM1 and AKT contributes to the proliferation of OC cells by inhibiting apoptosis (through the phosphorylation of BAD) and preventing cell cycle arrest by hindering the nuclear translocation of p53 and p27. Additionally, PIM1 plays a crucial role in regulating OC metabolism. It phosphorylates c-Myc at S62 and controls aerobic glycolysis by upregulating several key glycolytic genes, ultimately leading to tumor growth and metastasis. Green and red arrows represent activating and inactivating pathways, respectively. B miR-33a directly targets PIM1 in gastric cancer cells. In gastric cancer tissues, the downregulation of miR‑33a correlated with the upregulation of CDK‑6, CCND1, and PIM1, leading to the suppression of gastric cancer cell growth by inducing G1 phase arrest. C PIM1 signaling in glioblastoma. EGFR is involved in promoting PIM1 expression in GBM cells. The regulatory mechanisms of PIM1 may vary depending on whether EGFR is wild-type or mutant. EGFRwt mainly activates MAP/ERK kinase (MEK) and signal transducer and activator of transcription 3 signaling, whereas EGFRvIII triggers both the MEK and the PI3K-Akt1 cascade. As a result, it is conceivable that PIM1 is more highly expressed in GBM with EGFRvIII due to the combined stimulation of PIM1 expression by MEK/ERK and PI3K-Akt1 pathways. Green and red arrows represent activating and inactivating pathways, respectively

Automatic matches of the figure's words to Homo sapiens gene names (unchecked): GDNF, PIM1, MTOR, PGK1, BAD, EGF, EGFR, VILL, CCND1, CDK6
